Pathway: Organosulfur degradation
Organism: Hyphomicrobium sp

Class: Organosulfur degradation

Member: Methanethiol oxidase, gene mtoX, UniProt A0A291P0C1, EC 1.8.3.4
  methanethiol + O2 + H2O = hydrogen sulfide + formaldehyde + H2O2 + H(+) [RHEA:11812] PMID:29064480
  Cofactors: Cu cation
  Regulation: Inhibited by EDTA but not by EGTA.
  Location: Periplasm
  Evidence for the pathway: experimental (PMID:29064480)
